MNXR170419: reaction in the MetaNetX namespace

Reaction: 4-methylpentanoyl-CoA (MNXM149082) + H2O (WATER) = H(+) (MNXM1) + 4-methylpentanoate (MNXM57849) + CoA (MNXM727276)
Mass and charge balanced.
Compounds:
- 4-methylpentanoyl-CoA (MNXM149082; chebi:131445), C27H42N7O17P3S, charge -4, SMILES CC(C)CCC(=O)SCCNC(=O)CCNC(=O)[C@H](O)C(C)(C)COP(=O)([O-])OP(=O)([O-])OC[C@H]1O[C@@H](N2C=NC3=C2N=CN=C3N)[C@H](O)[C@@H]1OP(=O)([O-])[O-]
- H2O (WATER; mnx:WATER), H2O, charge 0, SMILES [H]O[H]
- H(+) (MNXM1; mnx:PROTON), H, charge 1, SMILES [H+]
- 4-methylpentanoate (MNXM57849; chebi:74904), C6H11O2, charge -1, SMILES CC(C)CCC(=O)[O-]
- CoA (MNXM727276; chebi:57287), C21H32N7O16P3S, charge -4, SMILES CC(C)(COP(=O)([O-])OP(=O)([O-])OC[C@H]1O[C@@H](N2C=NC3=C2N=CN=C3N)[C@H](O)[C@@H]1OP(=O)([O-])[O-])[C@@H](O)C(=O)NCCC(=O)NCCS

The same reaction in each source database:
- Rhea 55064: 4-methylpentanoyl-CoA + H2O = 4-methylpentanoate + CoA + H(+)
